Organism: Aspergillus niger

Sub-pathway: sulfite from sulfate
Step 1 of 3: Sulfate adenylyltransferase, gene met3, UniProt Q8NJN1, EC 2.7.7.4
  sulfate + ATP + H(+) = adenosine 5'-phosphosulfate + diphosphate [RHEA:18133]
  Regulation: Allosterically inhibited by 3'-phosphoadenosine 5'-phosphosulfate (PAPS).
  Location: Cytoplasm
  Evidence for the pathway: by sequence model

Pathway: hydrogen sulfide biosynthesis (sulfur metabolism) in Aspergillus niger.
